An enzyme

Reaction
  (2-aminoethyl)phosphonate + pyruvate = 2-phosphonoacetaldehyde + L-alanine

Reactions in KEGG
  2-Aminoethylphosphonate + Pyruvate <=> Phosphonoacetaldehyde + L-Alanine (R04152)

Substrates
  (2-aminoethyl)phosphonate; pyruvate

Products
  2-phosphonoacetaldehyde; L-alanine

Pathways
  Phosphonate and phosphinate metabolism (map00440)
  Metabolic pathways (map01100)
  Microbial metabolism in diverse environments (map01120)

The enzyme described above: 2-aminoethylphosphonate---pyruvate transaminase
EC 2.6.1.37
Class: Transferases > Transferring nitrogenous groups > Transaminases
Systematic name: (2-aminoethyl)phosphonate:pyruvate aminotransferase
Also called: (2-aminoethyl)phosphonate transaminase; (2-aminoethyl)phosphonate aminotransferase; (2-aminoethyl)phosphonic acid aminotransferase; 2-aminoethylphosphonate-pyruvate aminotransferase; 2-aminoethylphosphonate aminotransferase; 2-aminoethylphosphonate transaminase; AEP transaminase; AEPT

Comment
  A pyridoxal-phosphate protein. 2-Aminoethylarsonate can replace 2-aminoethylphosphonate as a substrate.

Orthologs
  2-aminoethylphosphonate-pyruvate transaminase (phnW, K03430)

History
  EC 2.6.1.37 created 1972, modified 1982, modified 2001

References
  La Nauze JM and Rosenberg H. The identification of 2-phosphonoacetaldehyde as an intermediate in the degradation of 2-aminoethylphosphonate by Bacillus cereus. Biochim Biophys Acta 165:438-47 (1968) PMID:4982500
  Dumora C et al. Purification and properties of 2-aminoethylphosphonate:pyruvate aminotransferase from Pseudomonas aeruginosa. Eur J Biochem 133:119-25 (1983) PMID:6406228
  Lacoste AM et al. Stereochemistry of the reaction catalysed by 2-aminoethylphosphonate aminotransferase. A 1H-NMR study. Eur J Biochem 215:841-4 (1993) PMID:8394813
  Lacoste AM et al. Utilization of 2-aminoethylarsonic acid in Pseudomonas aeruginosa. J Gen Microbiol 138:1283-7 (1992) PMID:1527499
